A human disease entry

[Genes]
* (SPAX1) VAMP1 (vesicle associated membrane protein 1)
* (SPAX2) KIF1C (kinesin family member 1C)
* (SPAX3/ARSAL) MARS2 (methionyl-tRNA synthetase 2, mitochondrial)
* (SPAX4) MTPAP (mitochondrial poly(A) polymerase)
* (SPAX5) AFG3L2 (AFG3 like matrix AAA peptidase subunit 2)
* (SPAX6/ARSACS) SACS (sacsin molecular chaperone)
* (SPAX8) NKX6-2 (NK6 homeobox 2)
* (SPAX9) CHP1 (calcineurin like EF-hand protein 1)
* (SPAX10) COQ4 (coenzyme Q4)
* (SPAX11) TUBA4A (tubulin alpha 4a)

[Pathways]
* Aminoacyl-tRNA biosynthesis (hsa00970)
* SNARE interactions in vesicular transport (hsa04130)

[Networks]
* Cytoskeleton in neurons (nt06541)

The disease described above: Spastic ataxia
KEGG disease H01351
Category: Neurodegenerative disease

Spastic ataxia (SPAX) is a heterogeneous group of progressive neurodegenerative disorders, characterized by lower-limb spasticity and generalized ataxia with dysarthria, impaired ocular movements, and gait disturbance. Mostly, mutations in the mitochondrial factors cause this disease.

[Subgroups]
* Autosomal recessive spastic ataxia of Charlevoix-Saguenay

[Classification]
* Human diseases in ICD-11 classification > 08 Diseases of the nervous system > Spinal cord disorders excluding trauma > 8B44  Degenerative myelopathic disorders
* Pathway-based classification of diseases > Cellular processes > nt06541  Cytoskeleton in neurons

[Comment]
* About Spastic ataxia of Charlevoix-Saguenay (SPAX6/ARSACS), please refer to H01170.

[Cross-references]
* ICD-11: 8B44.0
* MeSH: C564815 C566969 C566956
* OMIM: 108600 611302 611390 613672 614487 617560 618438 620666 621226

[References]
* Meijer IA et al. A locus for autosomal dominant hereditary spastic ataxia, SAX1, maps to chromosome 12p13. Am J Hum Genet 70:763-9 (2002) doi:10.1086/338933
* Bourassa CV et al. VAMP1 mutation causes dominant hereditary spastic ataxia in Newfoundland families. Am J Hum Genet 91:548-52 (2012) PMID:22958904 [SPAX1]
* Dor T et al. KIF1C mutations in two families with hereditary spastic paraparesis and cerebellar dysfunction. J Med Genet 51:137-42 (2014) PMID:24319291 [SPAX2]
* Thiffault I et al. A new autosomal recessive spastic ataxia associated with frequent white matter changes maps to 2q33-34. Brain 129:2332-40 (2006) PMID:16672289 [SPAX3, SPAX6]
* Bayat V et al. Mutations in the mitochondrial methionyl-tRNA synthetase cause a neurodegenerative phenotype in flies and a recessive ataxia (ARSAL) in humans. PLoS Biol 10:e1001288 (2012) PMID:22448145 [SPAX3]
* Crosby AH et al. Defective mitochondrial mRNA maturation is associated with spastic ataxia. Am J Hum Genet 87:655-60 (2010) PMID:20970105 [SPAX4]
* Pierson TM et al. Whole-exome sequencing identifies homozygous AFG3L2 mutations in a spastic ataxia-neuropathy syndrome linked to mitochondrial m-AAA proteases. PLoS Genet 7:e1002325 (2011) PMID:22022284 [SPAX5]
* Chelban V et al. Mutations in NKX6-2 Cause Progressive Spastic Ataxia and Hypomyelination. Am J Hum Genet 100:969-977 (2017) PMID:28575651 [SPAX8]
* Mendoza-Ferreira N et al. Biallelic CHP1 mutation causes human autosomal recessive ataxia by impairing NHE1 function. Neurol Genet 4:e209 (2018) PMID:29379881 [SPAX9]
* Cordts I et al. Bi-Allelic COQ4 Variants Cause Adult-Onset Ataxia-Spasticity Spectrum Disease. Mov Disord 37:2147-2153 (2022) PMID:36047608 [SPAX10]
* Torella A et al. A new genetic cause of spastic ataxia: the p.Glu415Lys variant in TUBA4A. J Neurol 270:5057-5063 (2023) PMID:37418012 [SPAX11]
